Curated chemical-gene interactions, Comparative Toxicogenomics Database
Organism: Mus musculus

The compound affects the expression of protein:
- Sumo1 (PMID 14500579)

Interactions in context:
- [Gonadotropins, Equine co-treated with the compound] results in increased expression of AREG mRNA (PMID 15831568)
- [Gonadotropins, Equine co-treated with the compound] results in increased expression of BTC mRNA (PMID 15831568)
- [Gonadotropins, Equine co-treated with the compound] results in increased expression of CEBPB mRNA (PMID 15831568)
- [Gonadotropins, Equine co-treated with the compound] results in increased expression of EREG mRNA (PMID 15831568)
- [Gonadotropins, Equine co-treated with the compound] results in increased expression of HSD17B7 mRNA (PMID 15831568)
- [Gonadotropins, Equine co-treated with the compound] results in increased expression of MMP19 mRNA (PMID 15831568)
- the compound inhibits the reaction [Pentobarbital results in increased expression of SUMO1 protein] (PMID 14500579)
- [Gonadotropins, Equine co-treated with the compound] results in increased expression of TIMP mRNA (PMID 15831568)
- [Gonadotropins, Equine co-treated with the compound] results in increased expression of TNFAIP6 mRNA (PMID 15831568)

Effects on cell and tissue processes:
- bisphenol AF inhibits the reaction [the compound results in increased cAMP biosynthetic process], in Leydig Cells, Cell Line, Tumor (PMID 29575470)
- the compound results in increased cAMP biosynthetic process, in Leydig Cells, Cell Line, Tumor (PMID 29575470)
- bisphenol AF inhibits the reaction [the compound results in increased positive regulation of progesterone biosynthetic process], in Leydig Cells, Cell Line, Tumor (PMID 29575470)
- the compound results in increased positive regulation of progesterone biosynthetic process, in Leydig Cells, Cell Line, Tumor (PMID 29575470)

Compound: Chorionic Gonadotropin (MeSH D006063)
